MNXR204552: reaction in the MetaNetX namespace

Reaction: N-desisopropyl-fluvastatin (MNXM1582306) [side 1] + H(+) (MNXM1) [side 2] + ADP (MNXM40333) [side 2] + phosphate (MNXM9) [side 2] = N-desisopropyl-fluvastatin (MNXM1582306) [side 2] + ATP (MNXM3) [side 2] + H2O (WATER) [side 2]
Mass and charge balanced. Transport between compartments.

The same reaction in each source database:
- VMH DESFVSteb: Water [cytosol] + ATP [cytosol] + N-desisopropyl-fluvastatin [cytosol] => h [cytosol] + ADP [cytosol] + hydrogenphosphate [cytosol] + N-desisopropyl-fluvastatin [extracellular]
